3-hydroxy-4-methyl-anthranilate biosynthesis I (MetaCyc pathway; reactions matched in BKMS-react)

- tryptophan 2,3-dioxygenase (EC 1.13.11.11) [Homo sapiens TDO2; Mus musculus Tdo2]; peptide-tryptophan 2,3-dioxygenase (EC 1.13.11.26); indoleamine 2,3-dioxygenase (EC 1.13.11.52) [Homo sapiens IDO1; Mus musculus Ido1; Saccharomyces cerevisiae S288C BNA2]: L-tryptophan + O2 = N-formyl-L-kynurenine
   note: natural substrates
   ids: KEGG R00678; MetaCyc RXN-8665; SABIO-RK 1058,1060; BRENDA BR37070,BS380639
-  (EC 2.1.1.M8): S-adenosyl-L-methionine + 3-hydroxy-D-kynurenine = S-adenosyl-L-homocysteine + 3-hydroxy-4-methyl-D-kynurenine + H+
   note: natural substrates
   ids: MetaCyc RXN-17068
- arylformamidase (EC 3.5.1.9) [Homo sapiens AFMID; Mus musculus Afmid; Saccharomyces cerevisiae S288C BNA7]: N-formyl-L-kynurenine + H2O = formate + L-kynurenine
   note: natural substrates
   ids: KEGG R01959; MetaCyc ARYLFORMAMIDASE-RXN; SABIO-RK 2006; BRENDA BR22715
-  (EC 3.7.1): 3-hydroxy-4-methyl-D-kynurenine + H2O = 3-hydroxy-4-methylanthranilate + L-alanine + H+
   note: natural substrates
   ids: MetaCyc RXN-17069
- kynurenine 3-monooxygenase (EC 1.14.13.9) [Homo sapiens KMO; Mus musculus Kmo; Saccharomyces cerevisiae S288C BNA4]: L-kynurenine + NADPH + H+ + O2 = 3-hydroxy-L-kynurenine + NADP+ + H2O
   note: natural substrates
   ids: KEGG R01960; MetaCyc KYNURENINE-3-MONOOXYGENASE-RXN; SABIO-RK 2007; BRENDA BR33724,BS386517
- no enzyme assigned: 3-hydroxy-L-kynurenine = 3-hydroxy-D-kynurenine
   note: natural substrates
   ids: MetaCyc RXN-17072
Gene names in square brackets are Swiss-Prot proteins with that EC number.